Curated chemical-gene interactions, Comparative Toxicogenomics Database
Organism: Homo sapiens

Interactions in context:
- the compound inhibits the reaction [Metribolone results in increased activity of AR protein] (PMID 18324785)

Compound: Dianisidine (MeSH D003962)
